Relations of Homo sapiens CYP2A13 in Comparative Toxicogenomics Database, through Pathway Commons
Pathway Commons computed the links between genes from records about chemicals. Many just mean that two genes share a chemical or a treatment in the cited papers.

CYP2A13 catalyses a step that precedes the step catalysed by CYP2C8 [PMID 28478157, 31629065]; CYP2C9 [PMID 28478157, 31629065]; CYP2D6 [PMID 28478157, 31629065]; CYP3A4 [PMID 28478157, 31629065]; GSTA2 [PMID 28478157, 31629065]; GSTA4 [PMID 28478157, 31629065]; GSTM2 [PMID 28478157, 31629065]; GSTM4 [PMID 28478157, 31629065]; GSTP1 [PMID 28478157, 31629065]; NQO1 [PMID 29281794, 31629065]; NQO2 [PMID 29281794, 31629065].
CYP2A13 changes the state of AKT1 [PMID 26084420]; AR [PMID 27137136, 33049310]; CASP3 [PMID 22743290, 31629065]; CYP1A2 [PMID 27137136, 32278787]; ESR1 [PMID 27137136, 33049310]; ESR2 [PMID 22989670, 27137136]; GSK3B [PMID 26084420]; H2AX [PMID 26231820]; ICAM1 [PMID 27137136, 28214884]; NR1I2 [PMID 27137136, 33049310]; PDPK1 [PMID 26084420]; PPARG [PMID 27137136, 33049310]; SELE [PMID 27137136, 28214884]; THRA [PMID 27137136, 33049310]; THRB [PMID 18584933, 27137136, 33049310]; VCAM1 [PMID 27137136, 28214884].
CYP2A13 controls consumption of 4-(N-nitrosomethylamino)-1-(3-pyridyl)butan-1-one [PMID 12920169, 14633739, 15608128, 16917071, 17671098, 17717079 and 6 more]; 5-Hydroxyflavone [PMID 30964977]; Lasiocarpine [PMID 26231820]; N'-Nitrosonornicotine [PMID 17922361, 27567546]; N,N-dimethylaniline [PMID 18669584]; Nicotine [PMID 22486895, 22743290]; acenaphthene [PMID 25642975]; acenaphthylene [PMID 25642975]; acetophenones [PMID 18669584]; aflatoxin B1 [PMID 8975785, 16385575, 16917071, 22743290, 26084420, 26231820]; amodiaquine [PMID 31629065]; biphenyl [PMID 27137136]; biphenyl-4-amine [PMID 16988941]; chrysin [PMID 30964977]; coumarin [PMID 9827545, 15196988, 15579107, 15665333, 17922361, 22486895]; helenalin [PMID 34989853]; hexamethylphosphoric triamide [PMID 18669584]; naphthalene [PMID 27137136, 28599267]; phenanthrene [PMID 27137136]; phenanthrenes [PMID 27137136]; skatole [PMID 10383923, 20187624, 20795680].
CYP2A13 controls expression of MIR1271 [PMID 26084420]; MIR138-1 [PMID 26084420]; MIR181A2 [PMID 26084420]; MIR183 [PMID 26084420]; MIR200B [PMID 26084420]; MIR296 [PMID 26084420]; MIR335 [PMID 26084420]; MIR370 [PMID 26084420]; MIR382 [PMID 26084420]; MIR421 [PMID 26084420]; MIR425 [PMID 26084420]; MIR432 [PMID 26084420]; MIR494 [PMID 26084420]; MIR708 [PMID 26084420]; PARP1 [PMID 22743290].
CYP2A13 controls production of 1-naphthol [PMID 27137136]; 3-methyleneindolenine [PMID 10383923, 20187624]; 4-Hydroxy-1-(3-pyridinyl)-1-butanone [PMID 27567546]; 4-oxo-4-(pyridin-3-yl)butanal [PMID 27567546]; 9-phenanthrol [PMID 27137136].
CYP2A13 is affected by 2,3,7,8-tetrachlorodibenzodioxine [PMID 26159488]; Aflatoxin G1 [PMID 36997055]; N'-Nitrosoanabasine [PMID 27567546]; N'-Nitrosoanatabine [PMID 27567546]; N,N-diethyl-m-toluamide [PMID 27091632]; N-Nitrosopyrrolidine [PMID 32234424]; Nicotine [PMID 22743290, 27567546]; O-methyleugenol [PMID 32234424]; Resveratrol [PMID 23557933]; aflatoxin B1 [PMID 27153756]; all-trans-retinoic acid [PMID 21376804]; benzo[a]pyrene [PMID 27901495, 32234424]; beta-naphthoflavone [PMID 22258563]; biphenyl; cylindrospermopsin [PMID 23726867]; endosulfan [PMID 26159488]; helenalin [PMID 34989853]; lipopolysaccharide [PMID 23884085]; methoxsalen [PMID 17671098, 18669584, 22743290]; methylisothiazolinone [PMID 31629900]; metyrapone [PMID 18669584]; miconazole [PMID 18669584]; naphthalene; organoselenium compound; phenanthrene.
CYP2A13 is affected by phenanthrenes; phenobarbital [PMID 22258563]; pyrrolidine dithiocarbamate [PMID 23884085]; quinomethionate [PMID 15387888, 18214805]; rifampicin [PMID 22258563]; senecionine [PMID 26100227]; sodium arsenite [PMID 34032870]; tranylcypromine [PMID 18669584].